Curated chemical-gene interactions, Comparative Toxicogenomics Database
Organism: Rattus norvegicus

Effects on cell and tissue processes:
- [Aflatoxin B1 results in increased negative regulation of bile acid biosynthetic process] which results in decreased abundance of the compound, in Intestines, Feces (PMID 34358323)

Compound: 20,22-dihydroxycholesterol (MeSH C003563)
